urea transporter
KEGG ortholog K08717
Symbol: utp

Functional classification
* KEGG Orthology (KO) > Brite Hierarchies > Protein families: signaling and cellular processes > Transporters
* Transporters > Other transporters > Pores ion channels

Genes in model organisms
* Pseudomonas aeruginosa PAO1: PA1497

Cross-references
* COG: COG4413
* TC: 1.A.28.2

References
* Sebbane F et al. The Yersinia pseudotuberculosis Yut protein, a new type of urea transporter homologous to eukaryotic channels and functionally interchangeable in vitro with the Helicobacter pylori UreI protein. Mol Microbiol 45:1165-74 (2002) doi:10.1046/j.1365-2958.2002.03096.x
* Raunser S et al. Oligomeric structure and functional characterization of the urea transporter from Actinobacillus pleuropneumoniae. J Mol Biol 387:619-27 (2009) doi:10.1016/j.jmb.2009.02.005
